Pathway: thiamine diphosphate biosynthesis
Organism: Methanococcus maripaludis (strain C5 / ATCC BAA-1333)

Class: Cofactor biosynthesis

Member: Thiamine thiazole synthase, gene thi4 (MmarC5_0226), UniProt A4FWG7, EC 2.4.2.59
  hydrogen sulfide + glycine + NAD(+) = ADP-5-ethyl-4-methylthiazole-2-carboxylate + nicotinamide + 3 H2O + H(+) [RHEA:55704]
  Cofactors: Fe(2+)
  Evidence for the pathway: by sequence model
Member: Phosphomethylpyrimidine synthase, gene thiC (MmarC5_1489), UniProt A4G002, EC 4.1.99.17
  5-amino-1-(5-phospho-beta-D-ribosyl)imidazole + S-adenosyl-L-methionine = 4-amino-2-methyl-5-(phosphooxymethyl)pyrimidine + CO + 5'-deoxyadenosine + formate + L-methionine + 3 H(+) [RHEA:24840]
  Cofactors: [4Fe-4S] cluster
  Function: Catalyzes the synthesis of the hydroxymethylpyrimidine phosphate (HMP-P) moiety of thiamine from aminoimidazole ribotide (AIR) in a radical S-adenosyl-L-methionine (SAM)-dependent reaction.
  Evidence for the pathway: by sequence model

Sub-pathway: 4-methyl-5-(2-phosphoethyl)-thiazole from 5-(2-hydroxyethyl)-4-methylthiazole
Step 1 of 1: Hydroxyethylthiazole kinase, gene thiM (MmarC5_0447), UniProt A4FX33, EC 2.7.1.50
  5-(2-hydroxyethyl)-4-methylthiazole + ATP = 4-methyl-5-(2-phosphooxyethyl)-thiazole + ADP + H(+) [RHEA:24212]
  Cofactors: Mg(2+)
  Function: Catalyzes the phosphorylation of the hydroxyl group of 4-methyl-5-beta-hydroxyethylthiazole (THZ).
  Evidence for the pathway: by sequence model

Sub-pathway: thiamine phosphate from 4-amino-2-methyl-5-diphosphomethylpyrimidine and 4-methyl-5-(2-phosphoethyl)-thiazole
Step 1 of 1: Thiamine-phosphate synthase, gene thiE (MmarC5_0446), UniProt A4FX32, EC 2.5.1.3
  2-[(2R,5Z)-2-carboxy-4-methylthiazol-5(2H)-ylidene]ethyl phosphate + 4-amino-2-methyl-5-(diphosphooxymethyl)pyrimidine + 2 H(+) = thiamine phosphate + CO2 + diphosphate [RHEA:47844]
  2-(2-carboxy-4-methylthiazol-5-yl)ethyl phosphate + 4-amino-2-methyl-5-(diphosphooxymethyl)pyrimidine + 2 H(+) = thiamine phosphate + CO2 + diphosphate [RHEA:47848]
  4-methyl-5-(2-phosphooxyethyl)-thiazole + 4-amino-2-methyl-5-(diphosphooxymethyl)pyrimidine + H(+) = thiamine phosphate + diphosphate [RHEA:22328]
  Cofactors: Mg(2+)
  Evidence for the pathway: by sequence model
